Dikicioglu2018 - Genome-scale metabolic model of Saccharomyces cerevisiae including comprehensive iron metabolism network (BioModels MODEL1709260000): Transport reactions (part 1 of 8)
Organism: Saccharomyces cerevisiae S288C
1308 reactions and 234 genes.
The model assigns no subsystems; reactions are grouped by the KEGG pathway of their KEGG reaction, so a group may be only a fragment of its pathway.

- UDP-D-glucose [cytoplasm] → (1->6)-beta-D-glucan [cell envelope] + H+ [cytoplasm] + UDP [cytoplasm]. 1,6-beta-glucan synthase, encoded by SKN1 [YGR143W] or KRE6 [YPR159W]. PMID 8321211.
- 1.1348 (1->3)-beta-D-glucan [cytoplasm] + 0.046 AMP [cytoplasm] + 59.276 ATP [cytoplasm] + 0.0447 CMP [cytoplasm] + 0.0036 dAMP [cytoplasm] + 0.0024 dCMP [cytoplasm] + 0.0024 dGMP [cytoplasm] + 0.0036 dTMP [cytoplasm] + 0.5185 glycogen [cytoplasm] + 0.046 GMP [cytoplasm] + 59.276 H2O [cytoplasm] + lipid [cytoplasm] + 0.8079 mannan [cytoplasm] + 0.00099 riboflavin [cytoplasm] + 0.02 sulphate [cytoplasm] + 0.0234 trehalose [cytoplasm] + 0.0599 UMP [cytoplasm] + 1.1348 (1->6)-beta-D-glucan [cell envelope] + 0.4588 Ala-tRNA(Ala) [cytoplasm] + 0.1607 Arg-tRNA(Arg) [cytoplasm] + 0.1017 Asn-tRNA(Asn) [cytoplasm] + 0.2975 Asp-tRNA(Asp) [cytoplasm] + 0.0066 Cys-tRNA(Cys) [cytoplasm] + 0.1054 Gln-tRNA(Gln) [cytoplasm] + 0.3018 Glu-tRNA(Glu) [cytoplasm] + 0.2904 Gly-tRNA(Gly) [cytoplasm] + 0.0663 His-tRNA(His) [cytoplasm] + 0.1927 Ile-tRNA(Ile) [cytoplasm] + 0.2964 Leu-tRNA(Leu) [cytoplasm] + 0.2862 Lys-tRNA(Lys) [cytoplasm] + 0.0507 Met-tRNA(Met) [cytoplasm] + 0.1339 Phe-tRNA(Phe) [cytoplasm] + 0.1647 Pro-tRNA(Pro) [cytoplasm] + 0.1854 Ser-tRNA(Ser) [cytoplasm] + 0.1914 Thr-tRNA(Thr) [cytoplasm] + 0.0284 Trp-tRNA(Trp) [cytoplasm] + 0.102 Tyr-tRNA(Tyr) [cytoplasm] + 0.2646 Val-tRNA(Val) [cytoplasm] → 59.276 ADP [cytoplasm] + biomass [cytoplasm] + 59.305 H+ [cytoplasm] + 58.7 phosphate [cytoplasm] + 0.4588 tRNA(Ala), cytoplasmic [cytoplasm] + 0.1607 tRNA(Arg), cytoplasmic [cytoplasm] + 0.1017 tRNA(Asn), cytoplasmic [cytoplasm] + 0.2975 tRNA(Asp), cytoplasmic [cytoplasm] + 0.0066 tRNA(Cys), cytoplasmic [cytoplasm] + 0.1054 tRNA(Gln), cytoplasmic [cytoplasm] + 0.3018 tRNA(Glu), cytoplasmic [cytoplasm] + 0.2904 tRNA(Gly), cytoplasmic [cytoplasm] + 0.0663 tRNA(His), cytoplasmic [cytoplasm] + 0.1927 tRNA(Ile), cytoplasmic [cytoplasm] + 0.2964 tRNA(Leu), cytoplasmic [cytoplasm] + 0.2862 tRNA(Lys), cytoplasmic [cytoplasm] + 0.0507 tRNA(Met), cytoplasmic [cytoplasm] + 0.1339 tRNA(Phe), cytoplasmic [cytoplasm] + 0.1647 tRNA(Pro), cytoplasmic [cytoplasm] + 0.1854 tRNA(Ser), cytoplasmic [cytoplasm] + 0.1914 tRNA(Thr), cytoplasmic [cytoplasm] + 0.0284 tRNA(Trp), cytoplasmic [cytoplasm] + 0.102 tRNA(Tyr), cytoplasmic [cytoplasm] + 0.2646 tRNA(Val), cytoplasmic [cytoplasm]. yeast 6 biomass pseudoreaction, no gene assigned. Closed in the default model.
- 1.1348 (1->3)-beta-D-glucan [cytoplasm] + 0.046 AMP [cytoplasm] + 59.276 ATP [cytoplasm] + 0.0447 CMP [cytoplasm] + 0.0036 dAMP [cytoplasm] + 0.0024 dCMP [cytoplasm] + 0.0024 dGMP [cytoplasm] + 0.0036 dTMP [cytoplasm] + 0.5185 glycogen [cytoplasm] + 0.046 GMP [cytoplasm] + 59.276 H2O [cytoplasm] + lipid [cytoplasm] + 0.8079 mannan [cytoplasm] + 0.00099 riboflavin [cytoplasm] + 0.02 sulphate [cytoplasm] + 0.0234 trehalose [cytoplasm] + 0.0599 UMP [cytoplasm] + 1.1348 (1->6)-beta-D-glucan [cell envelope] + 0.4588 Ala-tRNA(Ala) [cytoplasm] + 0.1607 Arg-tRNA(Arg) [cytoplasm] + 0.1017 Asn-tRNA(Asn) [cytoplasm] + 0.2975 Asp-tRNA(Asp) [cytoplasm] + 0.0066 Cys-tRNA(Cys) [cytoplasm] + 0.1054 Gln-tRNA(Gln) [cytoplasm] + 0.3018 Glu-tRNA(Glu) [cytoplasm] + 0.2904 Gly-tRNA(Gly) [cytoplasm] + 0.0663 His-tRNA(His) [cytoplasm] + 0.1927 Ile-tRNA(Ile) [cytoplasm] + 0.2964 Leu-tRNA(Leu) [cytoplasm] + 0.2862 Lys-tRNA(Lys) [cytoplasm] + 0.0507 Met-tRNA(Met) [cytoplasm] + 0.1339 Phe-tRNA(Phe) [cytoplasm] + 0.1647 Pro-tRNA(Pro) [cytoplasm] + 0.1854 Ser-tRNA(Ser) [cytoplasm] + 0.1914 Thr-tRNA(Thr) [cytoplasm] + 0.0284 Trp-tRNA(Trp) [cytoplasm] + 0.102 Tyr-tRNA(Tyr) [cytoplasm] + 0.2646 Val-tRNA(Val) [cytoplasm] + 1e-06 chitin [cytoplasm] + 1e-06 heme a [cytoplasm] → 59.276 ADP [cytoplasm] + biomass [cytoplasm] + 59.305 H+ [cytoplasm] + 58.7 phosphate [cytoplasm] + 0.4588 tRNA(Ala), cytoplasmic [cytoplasm] + 0.1607 tRNA(Arg), cytoplasmic [cytoplasm] + 0.1017 tRNA(Asn), cytoplasmic [cytoplasm] + 0.2975 tRNA(Asp), cytoplasmic [cytoplasm] + 0.0066 tRNA(Cys), cytoplasmic [cytoplasm] + 0.1054 tRNA(Gln), cytoplasmic [cytoplasm] + 0.3018 tRNA(Glu), cytoplasmic [cytoplasm] + 0.2904 tRNA(Gly), cytoplasmic [cytoplasm] + 0.0663 tRNA(His), cytoplasmic [cytoplasm] + 0.1927 tRNA(Ile), cytoplasmic [cytoplasm] + 0.2964 tRNA(Leu), cytoplasmic [cytoplasm] + 0.2862 tRNA(Lys), cytoplasmic [cytoplasm] + 0.0507 tRNA(Met), cytoplasmic [cytoplasm] + 0.1339 tRNA(Phe), cytoplasmic [cytoplasm] + 0.1647 tRNA(Pro), cytoplasmic [cytoplasm] + 0.1854 tRNA(Ser), cytoplasmic [cytoplasm] + 0.1914 tRNA(Thr), cytoplasmic [cytoplasm] + 0.0284 tRNA(Trp), cytoplasmic [cytoplasm] + 0.102 tRNA(Tyr), cytoplasmic [cytoplasm] + 0.2646 tRNA(Val), cytoplasmic [cytoplasm]. yeast 8 biomass pseudoreaction, no gene assigned.
- ADP [mitochondrion] + 4 H+ [cytoplasm] + phosphate [mitochondrion] → ATP [mitochondrion] + 3 H+ [mitochondrion] + H2O [mitochondrion]. ATP synthase, encoded by (ATP8 [Q0080] and ATP6 [Q0085] and OLI1 [Q0130] and ATP1 [YBL099W] and ATP3 [YBR039W] and ATP16 [YDL004W] and ATP5 [YDR298C] and TIM11 [YDR322C-A] and ATP17 [YDR377W] and ATP2 [YJR121W] and ATP7 [YKL016C] and ATP14 [YLR295C] and ATP18 [YML081C-A] and ATP4 [YPL078C] and ATP15 [YPL271W]) or (ATP8 [Q0080] and ATP6 [Q0085] and OLI1 [Q0130] and ATP1 [YBL099W] and ATP3 [YBR039W] and ATP16 [YDL004W] and ATP5 [YDR298C] and ATP17 [YDR377W] and ATP2 [YJR121W] and ATP7 [YKL016C] and ATP14 [YLR295C] and ATP18 [YML081C-A] and ATP4 [YPL078C] and ATP15 [YPL271W] and ATP20 [YPR020W]). PMID 6223276, 10576729.
- ATP [cytoplasm] + H2O [cytoplasm] → ADP [cytoplasm] + H+ [extracellular] + phosphate [cytoplasm]. ATPase, cytosolic, encoded by (PMP1 [YCR024C-A] and PMP2 [YEL017C-A] and PMA1 [YGL008C]) or (PMP1 [YCR024C-A] and PMP2 [YEL017C-A] and PMA2 [YPL036W]) or YND1 [YER005W]. PMID 10409709.
- H+ [cytoplasm] + NADH [cytoplasm] + ubiquinone-6 [mitochondrion] → NAD [cytoplasm] + ubiquinol-6 [mitochondrion]. NADH dehydrogenase, cytosolic/mitochondrial, encoded by NDE2 [YDL085W] or NDE1 [YMR145C]. PMID 9733747.
- ATP [cytoplasm] + H2O [cytoplasm] + taurocholic acid [cytoplasm] → ADP [cytoplasm] + phosphate [cytoplasm] + H+ [cytoplasm] + taurocholic acid [vacuole]. taurcholate via ABC system, encoded by YBT1 [YLL048C]. PMID 9182565.
- ATP [cytoplasm] + H2O [cytoplasm] + H+ [cytoplasm] → ADP [cytoplasm] + phosphate [cytoplasm] + 2 H+ [Golgi]. V-ATPase, Golgi, encoded by VMA2 [YBR127C] and VMA1 [YDL185W] and VMA3 [YEL027W] and VMA8 [YEL051W] and VMA7 [YGR020C] and VMA16 [YHR026W] and VMA10 [YHR039C-A] and VMA5 [YKL080W] and VMA6 [YLR447C] and STV1 [YMR054W] and VMA4 [YOR332W] and VMA11 [YPL234C] and VMA13 [YPR036W]. PMID 11278748, 11836511.
- ATP [cytoplasm] + H2O [cytoplasm] + H+ [cytoplasm] → ADP [cytoplasm] + phosphate [cytoplasm] + 2 H+ [vacuole]. V-ATPase, vacuole, encoded by VMA2 [YBR127C] and VMA1 [YDL185W] and VMA3 [YEL027W] and VMA8 [YEL051W] and VMA7 [YGR020C] and VMA16 [YHR026W] and VMA10 [YHR039C-A] and VMA5 [YKL080W] and VMA6 [YLR447C] and VPH1 [YOR270C] and VMA4 [YOR332W] and VMA11 [YPL234C] and VMA13 [YPR036W]. PMID 11278748, 11836511.
- (R)-mevalonate [extracellular] ⇌ (R)-mevalonate [cytoplasm]. (R)-mevalonate transport, no gene assigned. PMID 15215118.
- (R,R)-2,3-butanediol [cytoplasm] ⇌ (R,R)-2,3-butanediol [extracellular]. (R,R)-butanediol transport, no gene assigned. PMID 10938079.
- 2-methylbutyl acetate [cytoplasm] → 2-methylbutyl acetate [extracellular]. 2-methylbutyl transport, no gene assigned. PMID 10653746.
- 3-hexaprenyl-4,5-dihydroxybenzoic acid [cytoplasm] ⇌ 3-hexaprenyl-4,5-dihydroxybenzoic acid [mitochondrion]. 3-hexaprenyl-4,5-dihydroxybenzoate transport, no gene assigned. PMID 11583838.
- gamma-aminobutyrate [extracellular] + H+ [extracellular] → gamma-aminobutyrate [cytoplasm] + H+ [cytoplasm]. 4-aminobutyrate transport, encoded by UGA4 [YDL210W] or PUT4 [YOR348C].
- gamma-aminobutyrate [cytoplasm] ⇌ gamma-aminobutyrate [mitochondrion]. 4-aminobutyrate transport, no gene assigned.
- 5-formyltetrahydrofolic acid [extracellular] ⇌ 5-formyltetrahydrofolic acid [cytoplasm]. 5-formyltetrahydrofolic acid transport, no gene assigned. PMID 8573145.
- 8-amino-7-oxononanoate [extracellular] + H+ [extracellular] ⇌ 8-amino-7-oxononanoate [cytoplasm] + H+ [cytoplasm]. 8-Amino-7-oxononanoate transport, encoded by BIO5 [YNR056C]. PMID 10333520.
- acetate [cytoplasm] ⇌ acetate [extracellular]. acetate transport, encoded by ADY2 [YCR010C]. PMID 14968426.
- ethyl acetate [cytoplasm] → ethyl acetate [extracellular]. acetic ester transport, no gene assigned. PMID 10653746.
- adenine [extracellular] + H+ [extracellular] → adenine [cytoplasm] + H+ [cytoplasm]. adenine transport, encoded by FCY2 [YER056C] or FCY21 [YER060W] or FCY22 [YER060W-A] or TPN1 [YGL186C].
- adenine [cytoplasm] ⇌ adenine [mitochondrion]. adenine transport, no gene assigned.
- adenosine [extracellular] + H+ [extracellular] → adenosine [cytoplasm] + H+ [cytoplasm]. adenosine transport, encoded by FUN26 [YAL022C]. PMID 10827169.
- ADP [cytoplasm] + ATP [mitochondrion] ⇌ ADP [mitochondrion] + ATP [cytoplasm]. ADP/ATP transporter, encoded by PET9 [YBL030C] or AAC3 [YBR085W] or AAC1 [YMR056C]. PMID 22672422, 7003152, 14998997.
- ADP [peroxisome] + ATP [cytoplasm] + H+ [peroxisome] → ADP [cytoplasm] + ATP [peroxisome] + H+ [cytoplasm]. ADP/ATP transporter, encoded by ANT1 [YPR128C].
- allantoate [extracellular] → allantoate [cytoplasm]. allantoate uniport, encoded by DAL5 [YJR152W].
- allantoin [extracellular] → allantoin [cytoplasm]. allantoin uniport, encoded by DAL4 [YIR028W].
- ammonium [extracellular] ⇌ ammonium [cytoplasm]. ammonia transport, encoded by ATO3 [YDR384C] or MEP1 [YGR121C] or MEP2 [YNL142W] or MEP3 [YPR138C]. PMID 12966084.
- AMP [peroxisome] + ATP [cytoplasm] + H+ [peroxisome] → AMP [cytoplasm] + ATP [peroxisome] + H+ [cytoplasm]. AMP/ATP transporter, encoded by ANT1 [YPR128C].
- biotin [extracellular] + H+ [extracellular] → biotin [cytoplasm] + H+ [cytoplasm]. biotin uptake, encoded by VHT1 [YGR065C].
- ceramide-2' (C24) [endoplasmic reticulum] ⇌ ceramide-2' (C24) [Golgi]. ceramide-2' (sphinganine:n-C24:0OH) transport, no gene assigned. PMID 12484746.
- 1-phosphatidyl-1D-myo-inositol (1-16:0, 2-16:1) [Golgi membrane] + ceramide-2' (C24) [Golgi] → diglyceride (1-16:0, 2-16:1) [Golgi membrane] + inositol-P-ceramide B' (C24) [Golgi]. IPC synthase (PI (1-16:0, 2-16:1) ceramide-2' (C24)), encoded by KEI1 [YDR367W] and AUR1 [YKL004W]. PMID 18296751, 9092515.
- inositol-P-ceramide B' (C24) [Golgi] ⇌ inositol-P-ceramide B' (C24) [endoplasmic reticulum]. IPC transport, no gene assigned.
- diglyceride (1-16:0, 2-16:1) [endoplasmic reticulum membrane] ⇌ diglyceride (1-16:0, 2-16:1) [Golgi membrane]. diglyceride (1-16:0, 2-16:1) transport, ER membrane-Golgi membrane, no gene assigned.
- 1-phosphatidyl-1D-myo-inositol (1-16:1, 2-16:1) [Golgi membrane] + ceramide-2' (C24) [Golgi] → diglyceride (1-16:1, 2-16:1) [Golgi membrane] + inositol-P-ceramide B' (C24) [Golgi]. IPC synthase (PI (1-16:1, 2-16:1) ceramide-2' (C24)), encoded by KEI1 [YDR367W] and AUR1 [YKL004W]. PMID 18296751, 9092515.
- diglyceride (1-16:1, 2-16:1) [endoplasmic reticulum membrane] ⇌ diglyceride (1-16:1, 2-16:1) [Golgi membrane]. diglyceride (1-16:1, 2-16:1) transport, ER membrane-Golgi membrane, no gene assigned.
- 1-phosphatidyl-1D-myo-inositol (1-18:0, 2-16:1) [Golgi membrane] + ceramide-2' (C24) [Golgi] → diglyceride (1-18:0, 2-16:1) [Golgi membrane] + inositol-P-ceramide B' (C24) [Golgi]. IPC synthase (PI (1-18:0, 2-16:1) ceramide-2' (C24)), encoded by KEI1 [YDR367W] and AUR1 [YKL004W]. PMID 18296751, 9092515.
- diglyceride (1-18:0, 2-16:1) [endoplasmic reticulum membrane] ⇌ diglyceride (1-18:0, 2-16:1) [Golgi membrane]. diglyceride (1-18:0, 2-16:1) transport, ER membrane-Golgi membrane, no gene assigned.
- 1-phosphatidyl-1D-myo-inositol (1-18:1, 2-16:1) [Golgi membrane] + ceramide-2' (C24) [Golgi] → diglyceride (1-18:1, 2-16:1) [Golgi membrane] + inositol-P-ceramide B' (C24) [Golgi]. IPC synthase (PI (1-18:1, 2-16:1) ceramide-2' (C24)), encoded by KEI1 [YDR367W] and AUR1 [YKL004W]. PMID 18296751, 9092515.
- diglyceride (1-18:1, 2-16:1) [endoplasmic reticulum membrane] ⇌ diglyceride (1-18:1, 2-16:1) [Golgi membrane]. diglyceride (1-18:1, 2-16:1) transport, ER membrane-Golgi membrane, no gene assigned.
- 1-phosphatidyl-1D-myo-inositol (1-16:0, 2-18:1) [Golgi membrane] + ceramide-2' (C24) [Golgi] → diglyceride (1-16:0, 2-18:1) [Golgi membrane] + inositol-P-ceramide B' (C24) [Golgi]. IPC synthase (PI (1-16:0, 2-18:1) ceramide-2' (C24)), encoded by KEI1 [YDR367W] and AUR1 [YKL004W]. PMID 18296751, 9092515.
- diglyceride (1-16:0, 2-18:1) [endoplasmic reticulum membrane] ⇌ diglyceride (1-16:0, 2-18:1) [Golgi membrane]. diglyceride (1-16:0, 2-18:1) transport, ER membrane-Golgi membrane, no gene assigned.
- 1-phosphatidyl-1D-myo-inositol (1-16:1, 2-18:1) [Golgi membrane] + ceramide-2' (C24) [Golgi] → diglyceride (1-16:1, 2-18:1) [Golgi membrane] + inositol-P-ceramide B' (C24) [Golgi]. IPC synthase (PI (1-16:1, 2-18:1) ceramide-2' (C24)), encoded by KEI1 [YDR367W] and AUR1 [YKL004W]. PMID 18296751, 9092515.
- diglyceride (1-16:1, 2-18:1) [endoplasmic reticulum membrane] ⇌ diglyceride (1-16:1, 2-18:1) [Golgi membrane]. diglyceride (1-16:1, 2-18:1) transport, ER membrane-Golgi membrane, no gene assigned.
- 1-phosphatidyl-1D-myo-inositol (1-18:0, 2-18:1) [Golgi membrane] + ceramide-2' (C24) [Golgi] → diglyceride (1-18:0, 2-18:1) [Golgi membrane] + inositol-P-ceramide B' (C24) [Golgi]. IPC synthase (PI (1-18:0, 2-18:1) ceramide-2' (C24)), encoded by KEI1 [YDR367W] and AUR1 [YKL004W]. PMID 18296751, 9092515.
- diglyceride (1-18:0, 2-18:1) [endoplasmic reticulum membrane] ⇌ diglyceride (1-18:0, 2-18:1) [Golgi membrane]. diglyceride (1-18:0, 2-18:1) transport, ER membrane-Golgi membrane, no gene assigned.
- 1-phosphatidyl-1D-myo-inositol (1-18:1, 2-18:1) [Golgi membrane] + ceramide-2' (C24) [Golgi] → diglyceride (1-18:1, 2-18:1) [Golgi membrane] + inositol-P-ceramide B' (C24) [Golgi]. IPC synthase (PI (1-18:1, 2-18:1) ceramide-2' (C24)), encoded by KEI1 [YDR367W] and AUR1 [YKL004W]. PMID 18296751, 9092515.
- diglyceride (1-18:1, 2-18:1) [endoplasmic reticulum membrane] ⇌ diglyceride (1-18:1, 2-18:1) [Golgi membrane]. diglyceride (1-18:1, 2-18:1) transport, ER membrane-Golgi membrane, no gene assigned.
- ceramide-2' (C26) [endoplasmic reticulum] ⇌ ceramide-2' (C26) [Golgi]. ceramide-2' (sphinganine:n-C26:0OH) transport, no gene assigned. PMID 12484746.
- 1-phosphatidyl-1D-myo-inositol (1-16:0, 2-16:1) [Golgi membrane] + ceramide-2' (C26) [Golgi] → diglyceride (1-16:0, 2-16:1) [Golgi membrane] + inositol-P-ceramide B' (C26) [Golgi]. IPC synthase (PI (1-16:0, 2-16:1) ceramide-2' (C26)), encoded by KEI1 [YDR367W] and AUR1 [YKL004W]. PMID 18296751, 9092515.
- inositol-P-ceramide B' (C26) [Golgi] ⇌ inositol-P-ceramide B' (C26) [endoplasmic reticulum]. IPC transport, no gene assigned.
- 1-phosphatidyl-1D-myo-inositol (1-16:1, 2-16:1) [Golgi membrane] + ceramide-2' (C26) [Golgi] → diglyceride (1-16:1, 2-16:1) [Golgi membrane] + inositol-P-ceramide B' (C26) [Golgi]. IPC synthase (PI (1-16:1, 2-16:1) ceramide-2' (C26)), encoded by KEI1 [YDR367W] and AUR1 [YKL004W]. PMID 18296751, 9092515.
- 1-phosphatidyl-1D-myo-inositol (1-18:0, 2-16:1) [Golgi membrane] + ceramide-2' (C26) [Golgi] → diglyceride (1-18:0, 2-16:1) [Golgi membrane] + inositol-P-ceramide B' (C26) [Golgi]. IPC synthase (PI (1-18:0, 2-16:1) ceramide-2' (C26)), encoded by KEI1 [YDR367W] and AUR1 [YKL004W]. PMID 18296751, 9092515.
- 1-phosphatidyl-1D-myo-inositol (1-18:1, 2-16:1) [Golgi membrane] + ceramide-2' (C26) [Golgi] → diglyceride (1-18:1, 2-16:1) [Golgi membrane] + inositol-P-ceramide B' (C26) [Golgi]. IPC synthase (PI (1-18:1, 2-16:1) ceramide-2' (C26)), encoded by KEI1 [YDR367W] and AUR1 [YKL004W]. PMID 18296751, 9092515.
- 1-phosphatidyl-1D-myo-inositol (1-16:0, 2-18:1) [Golgi membrane] + ceramide-2' (C26) [Golgi] → diglyceride (1-16:0, 2-18:1) [Golgi membrane] + inositol-P-ceramide B' (C26) [Golgi]. IPC synthase (PI (1-16:0, 2-18:1) ceramide-2' (C26)), encoded by KEI1 [YDR367W] and AUR1 [YKL004W]. PMID 18296751, 9092515.
- 1-phosphatidyl-1D-myo-inositol (1-16:1, 2-18:1) [Golgi membrane] + ceramide-2' (C26) [Golgi] → diglyceride (1-16:1, 2-18:1) [Golgi membrane] + inositol-P-ceramide B' (C26) [Golgi]. IPC synthase (PI (1-16:1, 2-18:1) ceramide-2' (C26)), encoded by KEI1 [YDR367W] and AUR1 [YKL004W]. PMID 18296751, 9092515.
- 1-phosphatidyl-1D-myo-inositol (1-18:0, 2-18:1) [Golgi membrane] + ceramide-2' (C26) [Golgi] → diglyceride (1-18:0, 2-18:1) [Golgi membrane] + inositol-P-ceramide B' (C26) [Golgi]. IPC synthase (PI (1-18:0, 2-18:1) ceramide-2' (C26)), encoded by KEI1 [YDR367W] and AUR1 [YKL004W]. PMID 18296751, 9092515.
- 1-phosphatidyl-1D-myo-inositol (1-18:1, 2-18:1) [Golgi membrane] + ceramide-2' (C26) [Golgi] → diglyceride (1-18:1, 2-18:1) [Golgi membrane] + inositol-P-ceramide B' (C26) [Golgi]. IPC synthase (PI (1-18:1, 2-18:1) ceramide-2' (C26)), encoded by KEI1 [YDR367W] and AUR1 [YKL004W]. PMID 18296751, 9092515.
- ceramide-3 (C24) [endoplasmic reticulum] ⇌ ceramide-3 (C24) [Golgi]. ceramide-3 (Phytosphingosine:n-C24:0OH) transport, no gene assigned. PMID 12484746.
- 1-phosphatidyl-1D-myo-inositol (1-16:0, 2-16:1) [Golgi membrane] + ceramide-3 (C24) [Golgi] → diglyceride (1-16:0, 2-16:1) [Golgi membrane] + inositol-P-ceramide C (C24) [Golgi]. IPC synthase (PI (1-16:0, 2-16:1) ceramide-3 (C24)), encoded by KEI1 [YDR367W] and AUR1 [YKL004W]. PMID 18296751, 9092515.
- inositol-P-ceramide C (C24) [Golgi] ⇌ inositol-P-ceramide C (C24) [endoplasmic reticulum]. IPC transport, no gene assigned.
- 1-phosphatidyl-1D-myo-inositol (1-16:1, 2-16:1) [Golgi membrane] + ceramide-3 (C24) [Golgi] → diglyceride (1-16:1, 2-16:1) [Golgi membrane] + inositol-P-ceramide C (C24) [Golgi]. IPC synthase (PI (1-16:1, 2-16:1) ceramide-3 (C24)), encoded by KEI1 [YDR367W] and AUR1 [YKL004W]. PMID 18296751, 9092515.
- 1-phosphatidyl-1D-myo-inositol (1-18:0, 2-16:1) [Golgi membrane] + ceramide-3 (C24) [Golgi] → diglyceride (1-18:0, 2-16:1) [Golgi membrane] + inositol-P-ceramide C (C24) [Golgi]. IPC synthase (PI (1-18:0, 2-16:1) ceramide-3 (C24)), encoded by KEI1 [YDR367W] and AUR1 [YKL004W]. PMID 18296751, 9092515.
- 1-phosphatidyl-1D-myo-inositol (1-18:1, 2-16:1) [Golgi membrane] + ceramide-3 (C24) [Golgi] → diglyceride (1-18:1, 2-16:1) [Golgi membrane] + inositol-P-ceramide C (C24) [Golgi]. IPC synthase (PI (1-18:1, 2-16:1) ceramide-3 (C24)), encoded by KEI1 [YDR367W] and AUR1 [YKL004W]. PMID 18296751, 9092515.
- 1-phosphatidyl-1D-myo-inositol (1-16:0, 2-18:1) [Golgi membrane] + ceramide-3 (C24) [Golgi] → diglyceride (1-16:0, 2-18:1) [Golgi membrane] + inositol-P-ceramide C (C24) [Golgi]. IPC synthase (PI (1-16:0, 2-18:1) ceramide-3 (C24)), encoded by KEI1 [YDR367W] and AUR1 [YKL004W]. PMID 18296751, 9092515.
- 1-phosphatidyl-1D-myo-inositol (1-16:1, 2-18:1) [Golgi membrane] + ceramide-3 (C24) [Golgi] → diglyceride (1-16:1, 2-18:1) [Golgi membrane] + inositol-P-ceramide C (C24) [Golgi]. IPC synthase (PI (1-16:1, 2-18:1) ceramide-3 (C24)), encoded by KEI1 [YDR367W] and AUR1 [YKL004W]. PMID 18296751, 9092515.
- 1-phosphatidyl-1D-myo-inositol (1-18:0, 2-18:1) [Golgi membrane] + ceramide-3 (C24) [Golgi] → diglyceride (1-18:0, 2-18:1) [Golgi membrane] + inositol-P-ceramide C (C24) [Golgi]. IPC synthase (PI (1-18:0, 2-18:1) ceramide-3 (C24)), encoded by KEI1 [YDR367W] and AUR1 [YKL004W]. PMID 18296751, 9092515.
- 1-phosphatidyl-1D-myo-inositol (1-18:1, 2-18:1) [Golgi membrane] + ceramide-3 (C24) [Golgi] → diglyceride (1-18:1, 2-18:1) [Golgi membrane] + inositol-P-ceramide C (C24) [Golgi]. IPC synthase (PI (1-18:1, 2-18:1) ceramide-3 (C24)), encoded by KEI1 [YDR367W] and AUR1 [YKL004W]. PMID 18296751, 9092515.
- ceramide-3 (C26) [endoplasmic reticulum] ⇌ ceramide-3 (C26) [Golgi]. ceramide-3 (Phytosphingosine:n-C26:0OH) transport, no gene assigned. PMID 12484746.
- 1-phosphatidyl-1D-myo-inositol (1-16:0, 2-16:1) [Golgi membrane] + ceramide-3 (C26) [Golgi] → diglyceride (1-16:0, 2-16:1) [Golgi membrane] + inositol-P-ceramide C (C26) [Golgi]. IPC synthase (PI (1-16:0, 2-16:1) ceramide-3 (C26)), encoded by KEI1 [YDR367W] and AUR1 [YKL004W]. PMID 18296751, 9092515.
- inositol-P-ceramide C (C26) [Golgi] ⇌ inositol-P-ceramide C (C26) [endoplasmic reticulum]. IPC transport, no gene assigned.
- 1-phosphatidyl-1D-myo-inositol (1-16:1, 2-16:1) [Golgi membrane] + ceramide-3 (C26) [Golgi] → diglyceride (1-16:1, 2-16:1) [Golgi membrane] + inositol-P-ceramide C (C26) [Golgi]. IPC synthase (PI (1-16:1, 2-16:1) ceramide-3 (C26)), encoded by KEI1 [YDR367W] and AUR1 [YKL004W]. PMID 18296751, 9092515.
- 1-phosphatidyl-1D-myo-inositol (1-18:0, 2-16:1) [Golgi membrane] + ceramide-3 (C26) [Golgi] → diglyceride (1-18:0, 2-16:1) [Golgi membrane] + inositol-P-ceramide C (C26) [Golgi]. IPC synthase (PI (1-18:0, 2-16:1) ceramide-3 (C26)), encoded by KEI1 [YDR367W] and AUR1 [YKL004W]. PMID 18296751, 9092515.
- 1-phosphatidyl-1D-myo-inositol (1-18:1, 2-16:1) [Golgi membrane] + ceramide-3 (C26) [Golgi] → diglyceride (1-18:1, 2-16:1) [Golgi membrane] + inositol-P-ceramide C (C26) [Golgi]. IPC synthase (PI (1-18:1, 2-16:1) ceramide-3 (C26)), encoded by KEI1 [YDR367W] and AUR1 [YKL004W]. PMID 18296751, 9092515.
- 1-phosphatidyl-1D-myo-inositol (1-16:0, 2-18:1) [Golgi membrane] + ceramide-3 (C26) [Golgi] → diglyceride (1-16:0, 2-18:1) [Golgi membrane] + inositol-P-ceramide C (C26) [Golgi]. IPC synthase (PI (1-16:0, 2-18:1) ceramide-3 (C26)), encoded by KEI1 [YDR367W] and AUR1 [YKL004W]. PMID 18296751, 9092515.
- 1-phosphatidyl-1D-myo-inositol (1-16:1, 2-18:1) [Golgi membrane] + ceramide-3 (C26) [Golgi] → diglyceride (1-16:1, 2-18:1) [Golgi membrane] + inositol-P-ceramide C (C26) [Golgi]. IPC synthase (PI (1-16:1, 2-18:1) ceramide-3 (C26)), encoded by KEI1 [YDR367W] and AUR1 [YKL004W]. PMID 18296751, 9092515.
- 1-phosphatidyl-1D-myo-inositol (1-18:0, 2-18:1) [Golgi membrane] + ceramide-3 (C26) [Golgi] → diglyceride (1-18:0, 2-18:1) [Golgi membrane] + inositol-P-ceramide C (C26) [Golgi]. IPC synthase (PI (1-18:0, 2-18:1) ceramide-3 (C26)), encoded by KEI1 [YDR367W] and AUR1 [YKL004W]. PMID 18296751, 9092515.
- 1-phosphatidyl-1D-myo-inositol (1-18:1, 2-18:1) [Golgi membrane] + ceramide-3 (C26) [Golgi] → diglyceride (1-18:1, 2-18:1) [Golgi membrane] + inositol-P-ceramide C (C26) [Golgi]. IPC synthase (PI (1-18:1, 2-18:1) ceramide-3 (C26)), encoded by KEI1 [YDR367W] and AUR1 [YKL004W]. PMID 18296751, 9092515.
- choline [extracellular] + H+ [extracellular] → choline [cytoplasm] + H+ [cytoplasm]. choline transport, encoded by HNM1 [YGL077C].
- choline [cell envelope] ⇌ choline [cytoplasm]. choline transport, no gene assigned.
- coenzyme A [cytoplasm] → coenzyme A [mitochondrion]. coenzyme A transport, encoded by LEU5 [YHR002W]. PMID 11158296.
- CMP [mitochondrion] + CTP [cytoplasm] + H+ [cytoplasm] → CMP [cytoplasm] + CTP [mitochondrion] + H+ [mitochondrion]. CTP transport, encoded by RIM2 [YBR192W]. PMID 16844075.
- CTP [mitochondrion] ⇌ CTP [mitochondrial membrane]. CTP transport, mitochondrion-mitochondrial membrane, no gene assigned.
- CMP [mitochondrion] + CTP [cytoplasm] + 2 H+ [cytoplasm] → CMP [cytoplasm] + CTP [mitochondrion] + 2 H+ [mitochondrion]. CTP/CMP antiport, encoded by RIM2 [YBR192W]. PMID 16194150.
- cytidine [extracellular] + H+ [extracellular] → cytidine [cytoplasm] + H+ [cytoplasm]. cytidine transport, encoded by FUN26 [YAL022C]. PMID 10827170.
- cytosine [extracellular] + H+ [extracellular] → cytosine [cytoplasm] + H+ [cytoplasm]. cytosine transport, encoded by FCY2 [YER056C] or FCY21 [YER060W] or FCY22 [YER060W-A] or TPN1 [YGL186C].
- D-fructose [extracellular] + H+ [extracellular] → D-fructose [cytoplasm] + H+ [cytoplasm]. D-fructose transport, encoded by HXT15 [YDL245C] or HXT7 [YDR342C] or HXT6 [YDR343C] or HXT3 [YDR345C] or HXT13 [YEL069C] or HXT10 [YFL011W] or HXT4 [YHR092C] or HXT1 [YHR094C] or HXT5 [YHR096C] or HXT8 [YJL214W] or HXT9 [YJL219W] or HXT16 [YJR158W] or HXT2 [YMR011W] or HXT17 [YNR072W] or HXT11 [YOL156W].
- D-galactose [extracellular] + H+ [extracellular] → D-galactose [cytoplasm] + H+ [cytoplasm]. D-galactose transport, encoded by STL1 [YDR536W] or HXT10 [YFL011W] or HXT9 [YJL219W] or GAL2 [YLR081W] or HXT14 [YNL318C] or HXT11 [YOL156W].
- (R)-lactate [extracellular] + H+ [extracellular] ⇌ (R)-lactate [cytoplasm] + H+ [cytoplasm]. D-lactate transport, encoded by JEN1 [YKL217W].
- (R)-lactate [cytoplasm] + H+ [cytoplasm] → (R)-lactate [mitochondrion] + H+ [mitochondrion]. D-lactate transport, no gene assigned. PMID 14871487.
- (R)-lactate [cytoplasm] + pyruvate [mitochondrion] ⇌ (R)-lactate [mitochondrion] + pyruvate [cytoplasm]. D-lactate/pyruvate antiport, no gene assigned. PMID 14871487.
- H+ [extracellular] + pyruvate [extracellular] ⇌ H+ [cytoplasm] + pyruvate [cytoplasm]. pyruvate transport, encoded by JEN1 [YKL217W].
- H+ [cytoplasm] + pyruvate [cytoplasm] → H+ [mitochondrion] + pyruvate [mitochondrion]. pyruvate transport, encoded by (MPC1 [YGL080W] and MPC3 [YGR243W]) or (MPC1 [YGL080W] and MPC2 [YHR162W]). PMID 22628558.
- D-mannose [extracellular] + H+ [extracellular] → D-mannose [cytoplasm] + H+ [cytoplasm]. D-mannose transport, encoded by HXT15 [YDL245C] or HXT7 [YDR342C] or HXT6 [YDR343C] or HXT3 [YDR345C] or HXT13 [YEL069C] or HXT10 [YFL011W] or HXT4 [YHR092C] or HXT1 [YHR094C] or HXT5 [YHR096C] or HXT8 [YJL214W] or HXT9 [YJL219W] or HXT16 [YJR158W] or HXT2 [YMR011W] or HXT17 [YNR072W] or HXT11 [YOL156W].
- episterol [extracellular] ⇌ episterol [cytoplasm]. episterol transport, encoded by PDR11 [YIL013C] or AUS1 [YOR011W]. PMID 12077145.
- episterol [cytoplasm] ⇌ episterol [endoplasmic reticulum membrane]. episterol transport, cytoplasm-ER membrane, no gene assigned.
- episterol [endoplasmic reticulum membrane] ⇌ episterol [lipid particle]. episterol transport, ER membrane-lipid particle, no gene assigned.
- ergosterol [extracellular] ⇌ ergosterol [cytoplasm]. ergosterol transport, encoded by PDR11 [YIL013C] or AUS1 [YOR011W]. PMID 12077145.
- ergosterol [cell envelope] ⇌ ergosterol [cytoplasm]. ergosterol transport, encoded by PDR11 [YIL013C] or AUS1 [YOR011W]. PMID 17434796.
- ergosterol [endoplasmic reticulum] ⇌ ergosterol [cytoplasm]. ergosterol transport, no gene assigned.
- ergosterol [cytoplasm] ⇌ ergosterol [lipid particle]. ergosterol transport, no gene assigned.
- ergosterol [cytoplasm] ⇌ ergosterol [cell envelope]. ergosterol transport, no gene assigned.
- ergosterol [cytoplasm] ⇌ ergosterol [endoplasmic reticulum membrane]. ergosterol transport, cytoplasm-ER membrane, no gene assigned.
- ergosterol [endoplasmic reticulum] ⇌ ergosterol [endoplasmic reticulum membrane]. ergosterol transport, ER-ER membrane, no gene assigned.
- ethanolamine [extracellular] ⇌ ethanolamine [cytoplasm]. ethanolamine transport, no gene assigned. PMID 15201274.
- FADH2 [mitochondrion] → FADH2 [cytoplasm]. fadH2 transport, encoded by FLX1 [YIL134W]. PMID 8631763.
- fecosterol [extracellular] ⇌ fecosterol [cytoplasm]. fecosterol transport, encoded by PDR11 [YIL013C] or AUS1 [YOR011W]. PMID 12077145.
- fecosterol [cell envelope] ⇌ fecosterol [cytoplasm]. fecosterol transport, encoded by PDR11 [YIL013C] or AUS1 [YOR011W]. PMID 17434796.
- fecosterol [cytoplasm] ⇌ fecosterol [endoplasmic reticulum membrane]. fecosterol transport, cytoplasm-ER membrane, no gene assigned.
- fecosterol [endoplasmic reticulum membrane] ⇌ fecosterol [lipid particle]. fecosterol transport, ER membrane-lipid particle, no gene assigned.
- folate [extracellular] ⇌ folate [cytoplasm]. folic acid transport, no gene assigned. PMID 15215118.
- GDP-alpha-D-mannose [cytoplasm] + GMP [Golgi] → GDP-alpha-D-mannose [Golgi] + GMP [cytoplasm]. GDP-mannose antiport, encoded by VRG4 [YGL225W]. PMID 9395539.
- GDP-alpha-D-mannose [cytoplasm] ⇌ GDP-alpha-D-mannose [Golgi]. GDP-alpha-D-mannose transport, no gene assigned.
- D-glucose [extracellular] → D-glucose [cytoplasm]. glucose transport, encoded by HXT15 [YDL245C] or MPH2 [YDL247W] or HXT7 [YDR342C] or HXT6 [YDR343C] or HXT3 [YDR345C] or STL1 [YDR536W] or HXT13 [YEL069C] or HXT10 [YFL011W] or HXT4 [YHR092C] or HXT1 [YHR094C] or HXT5 [YHR096C] or HXT8 [YJL214W] or HXT9 [YJL219W] or HXT16 [YJR158W] or MPH3 [YJR160C] or GAL2 [YLR081W] or HXT2 [YMR011W] or HXT17 [YNR072W] or HXT11 [YOL156W]. PMID 10618490.
- D-glucose [cytoplasm] ⇌ D-glucose [vacuole]. glucose transport, vacuolar, no gene assigned.
- glutathione [extracellular] → glutathione [cytoplasm]. glutathione transport, encoded by OPT1 [YJL212C]. PMID 10788431.
- ATP [cytoplasm] + H2O [cytoplasm] + glutathione [cytoplasm] → ADP [cytoplasm] + phosphate [cytoplasm] + H+ [cytoplasm] + glutathione [vacuole]. reduced glutathione via ABC system, encoded by YCF1 [YDR135C]. PMID 9729482.